Heparan sulfate glucosamine 3-O-sulfotransferase 4 (gene HS3ST4, UniProt Q9Y661, HMDBP00349, locus 16p11.2); also called 3-OST-4, Heparan sulfate 3-O-sulfotransferase 4, Heparan sulfate D-glucosaminyl 3-O-sulfotransferase 4, h3-OST-4

Organism: Homo sapiens
Type: enzyme
EC: 2.8.2.-
Location: Golgi apparatus membrane; Single-pass type II membrane protein (Probable)
General function: Involved in sulfotransferase activity
Specific function: Sulfotransferase that utilizes 3'-phospho-5'-adenylyl sulfate (PAPS) to catalyze the transfer of a sulfo group to an N-unsubstituted glucosamine linked to a 2-O-sulfo iduronic acid unit on heparan sulfate. Unlike 3-OST-1, does not convert non-anticoagulant heparan sulfate to anticoagulant heparan sulfate (By similarity).
Domains: Sulfotransfer_1 (PF00685)

Reactions:
Phosphoadenosine phosphosulfate + [heparan sulfate]-glucosamine = Adenosine 3',5'-diphosphate + [heparan sulfate]-glucosamine 3-sulfate (experimental data)

Associated metabolites:
Iduronic acid; Phosphoadenosine phosphosulfate; Adenosine 3',5'-diphosphate

Gene Ontology:
Biological process: heparan sulfate proteoglycan metabolic process
Cellular component: extracellular region; Golgi membrane; integral to membrane
Function: sulfotransferase activity; transferase activity, transferring sulfur-containing groups; catalytic activity; transferase activity
Molecular function: [heparan sulfate]-glucosamine 3-sulfotransferase 1 activity

References:
PMID 17974005, PMID 9988767